Organism: Arabidopsis thaliana
Source: AraCyc PMN 17

Reaction steps:
1. a ferrohemoglobin [in] + nitrite [in] + H+ [in] => a ferrihemoglobin [in] + nitric oxide [in] + OH- [in] (EC 1.7.2)
   enzyme: enzyme, encoded by AT2G16060
2. 3 ferrohemoglobin [in] + nitric oxide [in] + 3 H+ [in] => 3 ferrihemoglobin [in] + hydroxylamine [in] (EC 1.7.2)
   no enzyme is linked to this step in the database
3. 2 ferrohemoglobin [in] + hydroxylamine [in] + 2 H+ [in] => 2 ferrihemoglobin [in] + ammonium [in] + OH- [in] (EC 1.7.2)
   enzyme: enzyme, encoded by AT2G16060

Genes (1): HB1

The pathway described above is: nitrite reduction (hemoglobin)

Identifier: PWY-7683
Pathway class: Nitrogen Compound Metabolism
Linked pathways: nitrite -> nitrate reduction II (assimilatory)
